Mid1ip1 (MGI:MGI:1915291)
Organism: Mus musculus
Type: Gene Ontology causal activity model

Annotated activities:
- Mid1ip1 acts causally upstream of or within negative regulation of microtubule depolymerization [PMID 15070402]
- Mid1ip1 has protein binding; input Pts [PMID 11591653]
- Mid1ip1 has protein binding; input Mid1; occurs in fibroblast [PMID 15070402]
Other statements:
- Mid1ip1 (located in cytoplasm) [PMID 15070402]
- Mid1ip1 (located in microtubule cytoskeleton) [PMID 15070402]
- Mid1ip1 (located in nucleus) [PMID 15070402]